stil (ZFIN:ZDB-GENE-020419-39)
Organism: Danio rerio
Type: Gene Ontology causal activity model

Annotated activities:
- stil acts causally upstream of or within mitotic spindle organization [mutant phenotype: PMID 17576815]
- stil acts causally upstream of or within neuron cellular homeostasis [mutant phenotype: PMID 23166330]
- stil acts causally upstream of or within spindle assembly [mutant phenotype: PMID 17576815]
- stil acts causally upstream of or within smoothened signaling pathway [genetic interaction: PMID 23166330]
- stil acts causally upstream of or within body morphogenesis [mutant phenotype: PMID 12006978]
- stil has protein binding; input cpap [physical interaction: PMID 24052813]